ATF-2 transcription factor network

Organism: Homo sapiens
Source: NCI-Nature Pathway Interaction Database atf2_pathway

Steps (the source gives no order; links and order are inferred where one step's product is used by another):

Step 1. Complex assembly
Equation: 2 ATF2 {active, O-phospho-L-threonine at 69, O-phospho-L-threonine at 71} => ATF2 (dimer) {active}
Location: nucleus
Where:
  ATF2 (dimer) {active} = complex of 2 ATF2 {O-phospho-L-threonine at 69, O-phospho-L-threonine at 71}
Evidence (PubMed): 2516827
Next: step 7, step 2, step 3

Step 2. Gene expression
Product: cyclin A (CCNA2)
Activators (+): ATF2 (dimer) {active} [nucleus]
Evidence (PubMed): 10777595

Step 3. Gene expression
Product: uPA (PLAU)
Activators (+): ATF2 (dimer) {active} [nucleus]
Evidence (PubMed): 10454570

Step 4. Complex assembly
Equation: ATF2 {active, O-phospho-L-threonine at 69, O-phospho-L-threonine at 71} + Jun {active, O-phospho-L-serine at 63, O-phospho-L-serine at 73} => ATF2/JUN {active, form 1}
Location: nucleus
Where:
  ATF2/JUN {active, form 1} = complex of Jun {O-phospho-L-serine at 63, O-phospho-L-serine at 73}, ATF2 {O-phospho-L-threonine at 69, O-phospho-L-threonine at 71}
Evidence (PubMed): 16511568, 7737130, 1827203, 10207054
Next: step 9, step 10, step 11, step 12, step 13, step 14, step 15, step 16, step 17, step 5, step 18, step 19, step 20, step 21, step 22

Step 5. Complex assembly
Equation: ER alpha (ESR1) + ATF2/JUN {active, form 1} [nucleus] => ATF2/JUN/ER alpha {active} [nucleus]
Where:
  ATF2/JUN/ER alpha {active} = complex of Jun {O-phospho-L-serine at 63, O-phospho-L-serine at 73}, ATF2 {O-phospho-L-threonine at 69, O-phospho-L-threonine at 71}, ER alpha (ESR1)
Evidence (PubMed): 18247370
Next: step 6

Step 6. Gene expression
Product: ER alpha (ESR1)
Activators (+): ATF2/JUN/ER alpha {active} [nucleus]
Evidence (PubMed): 18247370
Next: step 7, step 5

Step 7. Complex assembly
Equation: ATF2 (dimer) {active} [nucleus] + ER alpha (ESR1) => ATF2 (dimer)/ER alpha {active} [nucleus]
Where:
  ATF2 (dimer)/ER alpha {active} = complex of 2 ATF2 {O-phospho-L-threonine at 69, O-phospho-L-threonine at 71}, ER alpha (ESR1)
Evidence (PubMed): 18247370
Next: step 8

Step 8. Gene expression
Product: ER alpha (ESR1)
Activators (+): ATF2 (dimer)/ER alpha {active} [nucleus]
Evidence (PubMed): 18247370
Next: step 7, step 5

Step 9. Gene expression
Product: IFN-gamma (IFNG)
Activators (+): ATF2/JUN {active, form 1} [nucleus]
Evidence (PubMed): 8943243

Step 10. Gene expression
Product: ARG1
Activators (+): ATF2/JUN {active, form 1} [nucleus]
Evidence (PubMed): 20032511, 19592489

Step 11. Gene expression
Product: uPA (PLAU)
Activators (+): ATF2/JUN {active, form 1} [nucleus]
Negative regulators: JUN/FOS {active, form 3} [nucleus]
Where:
  JUN/FOS {active, form 3} = complex of Jun {O-phospho-L-serine at 63, O-phospho-L-serine at 73}, Fos
Evidence (PubMed): 7624151, 9409785, 10454570

Step 12. Gene expression
Product: HES1
Activators (+): ATF2/JUN {active, form 1} [nucleus]
Evidence (PubMed): 20067572

Step 13. Gene expression
Product: BCL-XL (BCL2L1)
Activators (+): ATF2/JUN {active, form 1} [nucleus]
Evidence (PubMed): 20507983

Step 14. Gene expression
Product: ELAM1 (SELE)
Activators (+): ATF2/JUN {active, form 1} [nucleus]
Evidence (PubMed): 9006914

Step 15. Gene expression
Product: MKP1 (DUSP1)
Activators (+): ATF2/JUN {active, form 1} [nucleus]
Evidence (PubMed): 20702711, 17699753

Step 16. Gene expression
Product: IL23A
Activators (+): ATF2/JUN {active, form 1} [nucleus]
Evidence (PubMed): 19592489, 18802055

Step 17. Gene expression
Product: ATF3
Activators (+): ATF2/JUN {active, form 1} [nucleus]
Evidence (PubMed): 19822663, 12833146, 19255142

Step 18. Gene expression
Product: Jun
Activators (+): ATF2/JUN {active, form 1} [nucleus]
Evidence (PubMed): 8382609, 16511568, 7737130, 19255142

Step 19. Gene expression
Product: Ggamma globin (HBG2)
Activators (+): ATF2/JUN {active, form 1} [nucleus]
Evidence (PubMed): 19861239

Step 20. Gene expression
Product: ACHE
Activators (+): ATF2/JUN {active, form 1} [nucleus]
Evidence (PubMed): 18385943

Step 21. Gene expression
Product: COL24A1
Activators (+): ATF2/JUN {active, form 1} [nucleus]
Evidence (PubMed): 16373341

Step 22. Gene expression
Product: DP5 (HRK)
Activators (+): ATF2/JUN {active, form 1} [nucleus]
Evidence (PubMed): 19304750, 19255142

Step 23. Complex assembly
Equation: ATF2 {active, O-phospho-L-threonine at 69, O-phospho-L-threonine at 71} + JUND {active} => ATF2/JUND {active}
Location: nucleus
Where:
  ATF2/JUND {active} = complex of JUND, ATF2 {O-phospho-L-threonine at 69, O-phospho-L-threonine at 71}
Evidence (PubMed): 9511728
Next: step 26, step 27, step 28, step 24

Step 24. Complex assembly
Equation: macroH2A (MACROH2A1) + ATF2/JUND {active} => ATF2/JUND/macroH2A
Location: nucleus
Where:
  ATF2/JUND/macroH2A = complex of JUND, ATF2 {O-phospho-L-threonine at 69, O-phospho-L-threonine at 71}, macroH2A (MACROH2A1)
Evidence (PubMed): 17036053
Next: step 25

Step 25. Gene expression
Product: IL8 (CXCL8)
Negative regulators: ATF2/JUND/macroH2A [nucleus]
Evidence (PubMed): 17036053

Step 26. Gene expression
Product: cyclin A (CCNA2)
Activators (+): ATF2/JUND {active} [nucleus]
Evidence (PubMed): 9511728

Step 27. Gene expression
Product: uPA (PLAU)
Activators (+): ATF2/JUND {active} [nucleus]
Evidence (PubMed): 9409785

Step 28. Gene expression
Product: CDK4
Negative regulators: ATF2/JUND {active} [nucleus]
Evidence (PubMed): 20181929

Step 29. Complex assembly
Equation: BRCA1 + ATF2 {active, O-phospho-L-threonine at 69, O-phospho-L-threonine at 71} [nucleus] + Neurofibromin (NF1) + Oct-1 (POU2F1) => ATF2/BRCA1/Oct-1/Neurofibromin {active}
Where:
  ATF2/BRCA1/Oct-1/Neurofibromin {active} = complex of ATF2 {O-phospho-L-threonine at 69, O-phospho-L-threonine at 71}, Neurofibromin (NF1), BRCA1, Oct-1 (POU2F1)
Evidence (PubMed): 17700520
Next: step 30

Step 30. Gene expression
Product: GADD45A
Activators (+): ATF2/BRCA1/Oct-1/Neurofibromin {active}
Evidence (PubMed): 17700520, 17189429

Step 31. Complex assembly
Equation: JunB + ATF2 {active, O-phospho-L-threonine at 69, O-phospho-L-threonine at 71} => ATF2/JUNB {active}
Location: nucleus
Where:
  ATF2/JUNB {active} = complex of JunB, ATF2 {O-phospho-L-threonine at 69, O-phospho-L-threonine at 71}
Evidence (PubMed): 12121977, 17158955
Next: step 32, step 33

Step 32. Gene expression
Product: cyclin A (CCNA2)
Activators (+): ATF2/JUNB {active} [nucleus]
Evidence (PubMed): 12121977

Step 33. Gene expression
Product: PEBPB2 (CBFB)
Activators (+): ATF2/JUNB {active} [nucleus]
Evidence (PubMed): 17158955

Step 34.
Equation: ATF2 {active, O-phospho-L-threonine at 69, O-phospho-L-threonine at 71} => ATF2 {active, O-phospho-L-threonine at 69, O-phospho-L-threonine at 71, O-phospho-L-serine at 121}
Location: nucleus
Catalyst: PKC alpha (PRKCA) {active}
Activators (+): the process response to retinoic acid
Evidence (PubMed): 9436983, 19176525
Next: step 35

Step 35. Gene expression
Product: Jun
Activators (+): ATF2 {active, O-phospho-L-threonine at 69, O-phospho-L-threonine at 71, O-phospho-L-serine at 121} [nucleus] | p300 (EP300) [nucleus]
Negative regulators: JDP2 [nucleus]
Evidence (PubMed): 9436983, 19176525, 12052888

Step 36.
Equation: ATF2 {inactive} => ATF2 {O-phospho-L-threonine at 71}
Catalyst: Erk1-2-active (MAPK3) {active}
Activators (+): the process response to growth factor stimulus
Where:
  Erk1-2-active (MAPK3) {active} = any of Erk1 (MAPK3) {active, O-phospho-L-threonine at 201, O4'-phospho-L-tyrosine at 203}, Erk2 (MAPK1) {active, O-phospho-L-threonine at 182, O4'-phospho-L-tyrosine at 184}
Evidence (PubMed): 12110590, 19647037, 15304344, 10777545
Next: step 37

Step 37.
Equation: ATF2 {O-phospho-L-threonine at 71} => ATF2 {active, O-phospho-L-threonine at 69, O-phospho-L-threonine at 71} [nucleus]
Catalyst: p38 alpha (MAPK14) {active, O-phospho-L-threonine at 180, O4'-phospho-L-tyrosine at 182}
Evidence (PubMed): 12110590, 19647037

Step 38. Complex assembly
Equation: ATF2 {active, O-phospho-L-threonine at 69, O-phospho-L-threonine at 71} + CREB1 {active, O-phospho-L-serine} => ATF2/CREB1 {active}
Location: nucleus
Where:
  ATF2/CREB1 {active} = complex of CREB1 {O-phospho-L-serine}, ATF2 {O-phospho-L-threonine at 69, O-phospho-L-threonine at 71}
Evidence (PubMed): 17219413
Next: step 39, step 40

Step 39. Gene expression
Product: BCL2
Activators (+): ATF2/CREB1 {active} [nucleus]
Evidence (PubMed): 17219413

Step 40. Gene expression
Product: Cyclin D1 (CCND1)
Activators (+): ATF2/CREB1 {active} [nucleus]
Evidence (PubMed): 9990041, 11739785

Step 41. Complex assembly
Equation: ATF2 {active, O-phospho-L-threonine at 69, O-phospho-L-threonine at 71} + JDP2 => ATF2/JDP2
Location: nucleus
Negative regulators: the process cellular response to amino acid starvation
Where:
  ATF2/JDP2 = complex of ATF2 {inactive, O-phospho-L-threonine at 69, O-phospho-L-threonine at 71}, JDP2
Evidence (PubMed): 11231009, 18396163
Next: step 42

Step 42. Gene expression
Product: CHOP (DDIT3)
Activators (+): ATF2 {active, O-phospho-L-threonine at 69, O-phospho-L-threonine at 71} [nucleus]
Negative regulators: ATF2/JDP2 [nucleus]
Evidence (PubMed): 10982836, 11231009, 17267404, 19822663, 14630918, 18396163

Step 43. Gene expression
Product: IL6
Activators (+): ATF2 {active, O-phospho-L-threonine at 69, O-phospho-L-threonine at 71} [nucleus]
Evidence (PubMed): 10037779

Step 44.
Equation: ATF2 {inactive} => ATF2 {inactive, ubiquitination}
Location: cytoplasm
Evidence (PubMed): 10777545

Step 45. Complex assembly
Equation: TIP49B (RUVBL2) + ATF2 {active, O-phospho-L-threonine at 69, O-phospho-L-threonine at 71} => ATF2/TIP49B
Location: nucleus
Where:
  ATF2/TIP49B = complex of TIP49B (RUVBL2), ATF2 {inactive}
Evidence (PubMed): 11713276

Step 46. Gene expression
Product: PGC1A (PPARGC1A)
Activators (+): ATF2 {active, O-phospho-L-threonine at 69, O-phospho-L-threonine at 71} [nucleus]
Evidence (PubMed): 15767263

Step 47. Gene expression
Product: RB1
Activators (+): ATF2 {active, O-phospho-L-threonine at 69, O-phospho-L-threonine at 71} [nucleus]
Evidence (PubMed): 18638549

Step 48. Transport with reaction
Equation: ATF2 {active, O-phospho-L-threonine at 69, O-phospho-L-threonine at 71} [nucleus] => ATF2 {inactive, O-phospho-L-threonine at 69, O-phospho-L-threonine at 71} [cytoplasm]
Evidence (PubMed): 16511568

Step 49. Gene expression
Product: CSRP2
Activators (+): ATF2 {active, O-phospho-L-threonine at 69, O-phospho-L-threonine at 71} [nucleus]
Evidence (PubMed): 18387947

Step 50. Gene expression
Product: DUSP8
Activators (+): ATF2 {active, O-phospho-L-threonine at 69, O-phospho-L-threonine at 71} [nucleus]
Evidence (PubMed): 17699753

Step 51. Transport with reaction
Equation: ATF2 {inactive} [cytoplasm] => ATF2 {active, O-phospho-L-threonine at 69, O-phospho-L-threonine at 71} [nucleus]
Catalyst: Jnk1 (MAPK8) {active, O-phospho-L-threonine at 183, O4'-phospho-L-tyrosine at 185}
Activators (+): the process response to stress
Evidence (PubMed): 17626013, 15304344, 19255142, 10777545, 7824938

Step 52. Gene expression
Product: PDGFRA
Activators (+): ATF2 {active, O-phospho-L-threonine at 69, O-phospho-L-threonine at 71} [nucleus]
Evidence (PubMed): 10364225

Step 53. Transport with reaction
Equation: ATF2 {inactive} [cytoplasm] => ATF2 {active, O-phospho-L-threonine at 69, O-phospho-L-threonine at 71} [nucleus]
Catalyst: p38alpha-beta-active (MAPK14) {active} [nucleus]
Activators (+): the process response to stress
Where:
  p38alpha-beta-active (MAPK14) {active} = any of p38 alpha (MAPK14) {active, O-phospho-L-threonine at 180, O4'-phospho-L-tyrosine at 182}, p38 beta (MAPK11) {active, O-phospho-L-threonine at 180, O4'-phospho-L-tyrosine at 182}
Evidence (PubMed): 7535770, 17258390, 17079470, 15304344, 10085140, 7737130, 10777545

Step 54. Gene expression
Product: maspin (SERPINB5)
Activators (+): ATF2 {active, O-phospho-L-threonine at 69, O-phospho-L-threonine at 71} [nucleus]
Evidence (PubMed): 17700520, 17189429

Step 55. Gene expression
Product: MKP5 (DUSP10)
Activators (+): ATF2 {active, O-phospho-L-threonine at 69, O-phospho-L-threonine at 71} [nucleus]
Evidence (PubMed): 17699753

Step 56. Gene expression
Product: TH
Activators (+): ATF2 {active, O-phospho-L-threonine at 69, O-phospho-L-threonine at 71} [nucleus]
Evidence (PubMed): 12196528

Step 57. Gene expression
Product: NOS2
Activators (+): ATF2 {active, O-phospho-L-threonine at 69, O-phospho-L-threonine at 71} [nucleus]
Evidence (PubMed): 12048217

Step 58. Transport with reaction
Equation: ATF2 {inactive} [cytoplasm] => ATF2 {active, O-phospho-L-threonine at 69, O-phospho-L-threonine at 71} [nucleus]
Catalyst: JNK2 (MAPK9) {active, O-phospho-L-threonine at 183, O4'-phospho-L-tyrosine at 185}
Activators (+): the process cellular response to amino acid starvation
Evidence (PubMed): 19822663, 19255142

Step 59. Gene expression
Product: MMP2
Activators (+): ATF2 {active, O-phospho-L-threonine at 69, O-phospho-L-threonine at 71} [nucleus]
Evidence (PubMed): 17258390, 17079470

Step 60. Gene expression
Product: TGF-beta2 (TGFB2)
Activators (+): ATF2 {active, O-phospho-L-threonine at 69, O-phospho-L-threonine at 71} [nucleus]
Evidence (PubMed): 1641004, 11566021

Step 61. Gene expression
Product: SOCS3
Activators (+): ATF2 {active, O-phospho-L-threonine at 69, O-phospho-L-threonine at 71} [nucleus]
Evidence (PubMed): 19422799

Step 62. Gene expression
Product: DUSP5
Activators (+): ATF2 {active, O-phospho-L-threonine at 69, O-phospho-L-threonine at 71} [nucleus]
Evidence (PubMed): 17699753

Step 63. Complex assembly
Equation: ATF2 {active, O-phospho-L-threonine at 69, O-phospho-L-threonine at 71} [nucleus] + p300 (EP300) => ATF2/p300
Where:
  ATF2/p300 = complex of ATF2 {active, O-phospho-L-threonine at 69, O-phospho-L-threonine at 71}, p300 (EP300)
Evidence (PubMed): 17590016

Step 64. Gene expression
Product: Cyclin D1 (CCND1)
Activators (+): ATF2 {active, O-phospho-L-threonine at 69, O-phospho-L-threonine at 71} [nucleus]
Evidence (PubMed): 16405968

Step 65. Gene expression
Product: insulin
Activators (+): ATF2 {active, O-phospho-L-threonine at 69, O-phospho-L-threonine at 71} [nucleus]
Evidence (PubMed): 17337306

Step 66.
Equation: TIP60 (KAT5) => TIP60 (KAT5) {ubiquitination}
Catalyst: Cul3 {active} | ATF2 {active, O-phospho-L-threonine at 69, O-phospho-L-threonine at 71} [nucleus]
Negative regulators: the process DNA damage
Evidence (PubMed): 18397884

Participating genes (59): ACHE, ARG1, ATF2, ATF3, BCL2, BCL2L1, BRCA1, CBFB, CCNA2, CCND1, CDK4, COL24A1, CREB1, CSRP2, CUL3, CXCL8, DDIT3, DUSP1, DUSP10, DUSP5, DUSP8, EP300, ESR1, FOS, GADD45A, HBG2, HES1, HRK, IFNG, IL23A, IL6, INS, JDP2, JUN, JUNB, JUND, KAT5, MACROH2A1, MAPK1, MAPK11, MAPK14, MAPK3, MAPK8, MAPK9, MMP2, NF1, NOS2, PDGFRA, PLAU, POU2F1, PPARGC1A, PRKCA, RB1, RUVBL2, SELE, SERPINB5, SOCS3, TGFB2, TH